Isocitrate dehydrogenase

Organism: Arabidopsis thaliana

Subunits:
Isocitrate dehydrogenase [NAD] regulatory subunit 1, mitochondrial (IDH1, UniProt Q8LFC0), EC 1.1.1.41. Performs an essential role in the oxidative function of the citric acid cycle.
Isocitrate dehydrogenase [NAD] regulatory subunit 2, mitochondrial (IDH2, UniProt P93032), EC 1.1.1.41. Performs an essential role in the oxidative function of the citric acid cycle.
Putative isocitrate dehydrogenase [NAD] subunit-like 4 (IDH4, UniProt Q9LQK9). Performs an essential role in the oxidative function of the citric acid cycle.
Isocitrate dehydrogenase [NAD] regulatory subunit 3, mitochondrial (IDH3, UniProt O81796), EC 1.1.1.41. Performs an essential role in the oxidative function of the citric acid cycle.
Isocitrate dehydrogenase [NAD] catalytic subunit 5, mitochondrial (IDH5, UniProt Q945K7), EC 1.1.1.41. Performs an essential role in the oxidative function of the citric acid cycle.
Isocitrate dehydrogenase [NAD] catalytic subunit 6, mitochondrial (IDH6, UniProt Q8LG77), EC 1.1.1.41. Performs an essential role in the oxidative function of the citric acid cycle.

Reactions catalysed:
Isocitric acid + NAD => Oxoglutaric acid + Carbon dioxide + NADH + Hydrogen Ion